MNXR104174: Chondroitin 4-sulfotransferase, Golgi apparatus

Reaction: adenosine 3',5'-bisphosphate (MNXM1103458) + Chondroitin sulfate A (GalNAc4S-GlcA) proteoglycan (MNXM7169) = 3'-phosphoadenylyl sulfate (MNXM1104555) + Chondroitin sulfate A (GalNAc4S-GlcA) and B (IdoA2S-GalNAc4S), precursor 3 (MNXM147449)
Not balanced or not checked.

The same reaction in each source database:
- BiGG S4T2g (Chondroitin 4-sulfotransferase, Golgi apparatus): H+ + Chondroitin sulfate A (GalNAc4S-GlcA) proteoglycan + Adenosine 3',5'-bisphosphate = Chondroitin sulfate A (GalNAc4S-GlcA) and B (IdoA2S-GalNAc4S), precursor 3 + 3'-Phosphoadenylyl sulfate
